Curated chemical-gene interactions, Comparative Toxicogenomics Database
Organism: Rattus norvegicus

The compound results in decreased activity of protein:
- Gstm1 (PMID 1520269)

The compound results in increased activity of protein:
- Mpo (PMID 15046732)

The compound affects the activity of protein:
- Pfkfb1 (PMID 6092364)

Interactions in context:
- CALCA protein affects the susceptibility to the compound (PMID 15046732)
- CALCA protein inhibits the reaction [the compound results in increased activity of MPO protein] (PMID 15046732)
- Capsaicin inhibits the reaction [the compound results in increased activity of MPO protein] (PMID 15046732)
- SR140333B inhibits the reaction [the compound results in increased activity of MPO protein] (PMID 15046732)
- Ascorbic Acid inhibits the reaction [the compound affects the activity of PFKFB1 protein] (PMID 6092364)

Compound: Iodoacetamide (MeSH D007460)
